Pathway figure: Signaling pathways of ER stress
Paper: Endoplasmic Reticulum Stress in Cancer Progression: A Comprehensive Review of Its Role and Mechanisms. Xin Yu, et al. Int J Med Sci. 2025;22(16). PMC12595437, F1
Candidate Homo sapiens genes, from OCR of the figure and alias matching: XBP1, TRAF2, EIF2A, ATF6, ATF4

Caption: Signaling pathways of ER stress. The three key ER stress sensors, IRE1, PERK, and ATF6, are activated upon the accumulation of misfolded proteins in the ER lumen. Upon activation, IRE1 splices XBP1 mRNA, resulting in the formation of the XBP1s transcription factor, which upregulates genes involved in protein folding and ERAD. Additionally, IRE1 activates the JNK signaling pathway through the recruitment of TRAF2 and ASK1, contributing to apoptosis. PERK phosphorylates eIF2α, leading to a reduction in global protein synthesis while selectively enhancing the translation of ATF4, a transcription factor that activates genes such as CHOP and GADD34 involved in protein synthesis regulation and stress response. ATF6 is processed in the Golgi apparatus and, once cleaved, translocates to the nucleus as ATF6f, where it activates UPR-related genes. Together, these pathways coordinate an adaptive response aimed at restoring ER homeostasis
